Organism: Homo sapiens
EC: 2.1.1.205
Location: Cytoplasmic
General function: Involved in methyltransferase activity
Specific function: Methylates the 2'-O-ribose of nucleotides at positions 32 and 34 of the tRNA anticodon loop of substrate tRNAs (By similarity).
Domains: FtsJ (PF01728)

Reactions:
S-Adenosylmethionine + cytidine(32)/guanosine(34) in tRNA = S-Adenosylhomocysteine + 2'-O-methylcytidine(32)/2'-O-methylguanosine(34) in tRNA (experimental data)

Associated metabolites:
S-Adenosylmethionine; S-Adenosylhomocysteine; 2'-O-Methylcytidine

Gene Ontology:
Biological process: RNA methylation; rRNA processing
Function: catalytic activity; binding; transferase activity, transferring one-carbon groups; transferase activity; nucleic acid binding; methyltransferase activity
Molecular function: methyltransferase activity
Process: methylation; metabolic process; cellular metabolic process; rrna methylation; rrna modification; rrna processing; rrna metabolic process; one-carbon metabolic process; ncrna metabolic process; rna metabolic process; cellular macromolecule metabolic process; macromolecule metabolic process

References:
PMID 14702039, PMID 15489334, PMID 19413330, PMID 15772651, PMID 15162322

Protein: Putative tRNA (cytidine(32)/guanosine(34)-2'-O)-methyltransferase (gene FTSJ1, UniProt Q9UET6, HMDBP09030, locus Xp11.23); also called Protein ftsJ homolog 1, rRNA (uridine-2'-O-)-methyltransferase, 2'-O-ribose RNA methyltransferase TRM7 homolog